Organism: Homo sapiens
Source: PhosphoSitePlus disease-associated sites

Proteins with increased modification (6):
- LYN (LYN proto-oncogene, Src family tyrosine kinase): Y508-p increased; PMID 22366891
- PIK3R1 (phosphoinositide-3-kinase regulatory subunit 1): Y508-p increased; PMID 22366891
- PTK2 (protein tyrosine kinase 2): Y576-p increased; Y577-p increased; PMID 22366891
- SRC (SRC proto-oncogene, non-receptor tyrosine kinase): Y419-p increased; PMID 22366891
- SYK (spleen associated tyrosine kinase): Y525-p increased; PMID 22366891
- VAV1 (vav guanine nucleotide exchange factor 1): Y174-p increased; PMID 22366891

Disease: X-linked agammaglobulinaemia
